An enzyme

Reaction
* a 3-oxo-Delta1-steroid + H2O + acceptor = a steroid 1,3-dione + reduced acceptor (overall reaction)
* (1a) a 3-oxo-Delta1-steroid + H2O = a 1-hydroxy-3-oxo-steroid
* (1b) a 1-hydroxy-3-oxo-steroid + acceptor = a steroid 1,3-dione + reduced acceptor

Reactions in KEGG
* 3-Oxo-Delta1-steroid + Acceptor + H2O <=> Steroid 1,3-dione + Reduced acceptor (R12678)
* 3-Oxo-Delta1-steroid + H2O <=> 1-Hydroxy-3-oxo-steroid (R12679)
* 1-Hydroxy-3-oxo-steroid + Acceptor <=> Steroid 1,3-dione + Reduced acceptor (R12680)

Substrates
* 3-oxo-Delta1-steroid; H2O; acceptor; 1-hydroxy-3-oxo-steroid

Products
* steroid 1,3-dione; reduced acceptor; 1-hydroxy-3-oxo-steroid

Name of this enzyme: 3-oxo-Delta1-steroid hydratase/dehydrogenase
EC 1.17.99.11
Class: Oxidoreductases > Acting on CH or CH2 groups > With unknown physiological acceptors
Systematic name: 3-oxo-Delta1-steroid:acceptor 1-oxidoreductase
Also called: atcABC (gene names)

Comment
* A molybdenum enzyme. The enzyme, characterized from the bacterium Steroidobacter denitrificans, is involved in the anaetrobic degradation of steroids. It is specific to 3-oxo-Delta1-steroids such as androsta-1-ene-3,17-dione and Delta1-dihydrotestosterone and does not act on 3-oxo-Delta4-steroids.

Orthologs
* 3-oxo-Delta1-steroid hydratase/dehydrogenase medium subunit (atcB, K24717)
* 3-oxo-Delta1-steroid hydratase/dehydrogenase small subunit (atcC, K24718)
* 3-oxo-Delta1-steroid hydratase/dehydrogenase large subunit (atcA, K24716)

History
* EC 1.17.99.11 created 2020

References
* Yang FC et al. Integrated multi-omics analyses reveal the biochemical mechanisms and phylogenetic relevance of anaerobic androgen biodegradation in the environment. ISME J 10:1967-83 (2016) PMID:26872041
